Organism: Homo sapiens

Steps in order:

Step 1. ABHD14B hydrolyses PNPB
Equation: PNPB + H2O => PNP + BUT
Compartment: cytosol
Catalyst: ABHD14B, hydrolase activity (EC 3)
Alpha/beta hydrolase domain-containing protein 14B (ABHD14B) can hydrolyse the model substrate p-nitrophenyl butyrate (PNPB) to p-nitrophenol (PNP) and butyric acid (BUT)
(Padmanabhan et al. 2004). Its physiological substrate is unknown.
Where:
  PNPB = p-nitrophenyl butyrate
  PNP = 4-nitrophenol
  BUT = butyrate
Evidence (PubMed): 14672934
Leads to: step 2

Step 2. p-nitrophenol + PAPS => p-nitrophenol sulfate + PAP
Equation: PNP + PAPS => p-nitrophenol sulfate + PAP
Compartment: cytosol
Catalyst: SULT1A1,A2,C2,4A1, aryl sulfotransferase activity (EC 2.8.2.1)
The sulfonation of the xenobiotic p-nitrophenol (4-nitrophenol) can be catalyzed by five well-characterized SULT enzymes, 1A1 (Brix et al. 1998), 1A2 (Brix et al. 1998; Zhu et al. 1996), 1C2 (Sakakibara et al. 1998), and 4A1 (Sakakibara et al. 2002).
Where:
  PAPS = 3'-phosphonato-5'-adenylyl sulfate(4-)
  p-nitrophenol sulfate = 4-nitrophenyl hydrogen sulfate
  PAP = adenosine 3',5'-bismonophosphate(4-)
  SULT1A1,A2,C2,4A1 = any of SULT1A1 dimer, SULT1A2 homodimer, SULT1C4 dimer, SULT4A1 dimer
  SULT1A1 dimer = complex of 2 SULT1A1
  SULT1A2 homodimer = complex of 2 SULT1A2
  SULT1C4 dimer = complex of 2 SULT1C4
  SULT4A1 dimer = complex of 2 SULT4A1
Evidence (PubMed): 12039030, 9566739, 8697101, 9852044
Follows, from another pathway: adenylyl sulfate (APS) + ATP => PAPS + ADP
Leads to: step 20

Step 3. Phenol can form a sulfate conjugate
Equation: PhOH + PAPS => Phenyl sulfate + PAP
Compartment: cytosol
Catalyst: SULT1A1 dimer, aryl sulfotransferase activity (EC 2.8.2.1)
At the beginning of this reaction, 1 molecule of 'PAPS', and 1 molecule of 'Phenol' are present. At the end of this reaction, 1 molecule of 'Phenyl sulfate', and 1 molecule of 'PAP' are present.
This reaction takes place in the 'cytosol' and is mediated by the 'aryl sulfotransferase activity' of 'SULT1A1 homodimer'.
Where:
  PhOH = phenol
  Phenyl sulfate = phenyl hydrogen sulfate
Evidence (PubMed): 12372849, 9034160
Follows, from another pathway: adenylyl sulfate (APS) + ATP => PAPS + ADP
Leads to: step 20

Step 4. taurolithocholate + PAPS => taurolithocholate sulfate + PAP
Equation: PAPS + taurolithocholate => taurolithocholate sulfate + PAP
Compartment: cytosol
Catalyst: SULT2A1 dimer, sulfotransferase activity (EC 2.8.2)
Sulfonation of taurolithocholate is catalyzed by SULT2A1 (Radominska et al. 1990).
Where:
  taurolithocholate sulfate = taurolithocholic acid sulfate
  SULT2A1 dimer = complex of 2 SULT2A1
Evidence (PubMed): 2268288
Follows, from another pathway: adenylyl sulfate (APS) + ATP => PAPS + ADP
Leads to: step 20

Step 5. estrone + PAPS => estrone 3-sulfate + PAP
Equation: E1 + PAPS => E1S + PAP
Compartment: cytosol
Catalyst: SULT1E1,2A1, estrone sulfotransferase activity (EC 2.8.2.4)
Sulfonation of estrone is catalyzed by SULT1E1 (Aksoy et al. 1994; Falany et al. 1995), and also by SULT2A1 (Comer et al. 1993), although the efficiency of SULT2A1 catalysis is unknown.
Where:
  E1 = estrone
  E1S = estrone 3-sulfate(1-)
  SULT1E1,2A1 = any of SULT1E1 dimer, SULT2A1 dimer
  SULT1E1 dimer = complex of 2 SULT1E1
Evidence (PubMed): 7678732, 8185618, 7779757
Follows, from another pathway: adenylyl sulfate (APS) + ATP => PAPS + ADP
Leads to: step 20

Step 6. cholesterol + PAPS => cholesterol sulfate + PAP
Equation: PAPS + CHOL => cholesterol sulfate + PAP
Compartment: cytosol
Catalyst: SULT2B1-1 dimer, alcohol sulfotransferase activity (EC 2.8.2.2)
The 3-hydroxyl groups of a number of sterols can undergo sulfonation. Cholesterol sulfate is particularly abundant in the body, and may have both regulatory and biosynthetic functions (Strott and Higashi 2003). Its synthesis is catalyzed by the b isoform of SULT2B1 (Fuda et al. 2002; Javitt et al. 2001).
Where:
  CHOL = cholesterol
  SULT2B1-1 dimer = complex of 2 SULT2B1-1
Evidence (PubMed): 11416019, 12730293, 12145317
Follows, from another pathway: adenylyl sulfate (APS) + ATP => PAPS + ADP
Leads to: step 20

Step 7. 3,5,3'-triiodothyronine + PAPS => 3,5,3'-triiodothyronine 4-sulfate + PAP
Equation: T3 + PAPS => 3,5,3'-triiodothyronine 4-sulfate + PAP
Compartment: cytosol
Catalyst: SULT dimers (T3), aryl sulfotransferase activity (EC 2.8.2.1)
3,5,3'-Triiodothyronine (T3) 4-sulfate is a major metabolite of T3 in humans (LoPresti and Nicoloff 1994), and seven SULT enzymes, SULT1A1 (Li et al. 2001), 1A3 (Kester, Kaptein et al. 1999), 1B1 (Wang et al. 1998), 1C1 (Li et al. 2000), 1E1 (Li and Anderson 1999; Kester, van Dijk et al. 1999), 2A1 (Li and Anderson 1999), and 4A1 (Sakakibara et al. 2002) can catalyze this reaction in vitro or in tissue culture model systems. All of these enzymes except SULT4A1 also catalyze the sulfonation of 3,3'-diiodothyronine (T2).
Where:
  T3 = 3,3',5-triiodo-L-thyronine zwitterion
  3,5,3'-triiodothyronine 4-sulfate = 3,3',5-triiodo-L-thyronine sulfate
  SULT dimers (T3) = any of SULT1A1 dimer, SULT1A3 dimer, SULT1B1 dimer, SULT1C1 dimer, SULT1E1 dimer, SULT2A1 dimer, SULT4A1 dimer, SULT6B1 dimer
  SULT1A3 dimer = complex of 2 SULT1A3
  SULT1B1 dimer = complex of 2 SULT1B1
  SULT1C1 dimer = complex of 2 SULT1C2
  SULT6B1 dimer = complex of 2 SULT6B1
Evidence (PubMed): 9463486, 12039030, 11077054, 8126143, 10199779, 11739018, 10512730
Follows, from another pathway: adenylyl sulfate (APS) + ATP => PAPS + ADP
Leads to: step 20

Step 8. beta-estradiol + PAPS => beta-estradiol 3-sulfate + PAP
Equation: EST17b + PAPS => E2-SO4 + PAP
Compartment: cytosol
Catalyst: SULT1E1 dimer, steroid sulfotransferase activity (EC 2.8.2.15)
Sulfonation of beta-estradiol (EST17b) is catalyzed by SULT1E1 (Falany et al. 1995).
Where:
  EST17b = 17beta-estradiol
  E2-SO4 = 17beta-estradiol 3-sulfate
Evidence (PubMed): 7779757
Follows, from another pathway: adenylyl sulfate (APS) + ATP => PAPS + ADP
Leads to: step 20

Step 9. SULTs transfer (SO4)2- group to PREG
Equation: PREG + PAPS => PREGS + PAP
Compartment: cytosol
Catalyst: SULTs active on pregnenolone, steroid sulfotransferase activity (EC 2.8.2.15)
The sulfonation of pregnenolone (PREG) is catalyzed by both the a and b isoforms of SULT2B1, although the a isoform is more active in assays in vitro (Fuda et al. 2002; Meloche and Falany 2001).
Where:
  PREG = pregnenolone
  PREGS = pregnenolone sulfate
  SULTs active on pregnenolone = any of SULT2B1-2 dimer, SULT2B1-1 dimer, SULT1E1 dimer
  SULT2B1-2 dimer = complex of 2 SULT2B1-2
Evidence (PubMed): 12145317, 11457664
Follows, from another pathway: adenylyl sulfate (APS) + ATP => PAPS + ADP
Leads to: step 20

Step 10. SULT1A1 dimer sulfonates PARA to PARA-SO4
Equation: PAPS + APAP => PARA-SO4 + PAP
Compartment: cytosol
Catalyst: SULT1A1 dimer, aryl sulfotransferase activity (EC 2.8.2.1)
Cytosolic sulfotransferase 1A1 (SULT1A1), in dimeric form, can sulfonate the widely used analgesic and antipyretic drug paracetamol (PARA aka acetaminophen). Around 20-30% of PARA is metabolised via sulfonation by the liver (Parkinson 1995, Yamazoe et al. 1995, Strott 2002).
Where:
  APAP = paracetamol [Guide to Pharmacology:5239]
  PARA-SO4 = paracetamol sulfate
Evidence (PubMed): 12372849, 10503886
Follows, from another pathway: adenylyl sulfate (APS) + ATP => PAPS + ADP
Leads to: step 20

Step 11. TPST1,2 transfer SO4(2-) from PAPS to PODXL2
Equation: PODXL2 + 2 PAPS => OSulf-Y97,118-PODXL2 + 2 PAP
Compartment: Golgi lumen
Catalyst: TPST1,2 [Golgi membrane], protein-tyrosine sulfotransferase activity (EC 2.8.2.20)
Podocalyxin-like protein 2 (PODXL2 aka endoglycan) acts as a ligand for vascular selectins which mediate the rapid rolling of leukocytes over vascular surfaces. PODXL2 interacts with selectins through sulfation on two tyrosine residues (97 and 118) (Fieger et al. 2003, Kerr et al. 2008) and O-linked carbohydrate structures within its acidic amino-terminal region (latter not shown here). Protein-tyrosine sulfotransferases 1 and 2 (TPST1 and TPST2) are Golgi membrane-resident proteins which catalyse the transfer of sulfate from 3'-phospho-5'-adenylyl sulfate (PAPS) to tyrosine residues within acidic motifs of polypeptides such as PODXL2 (Ouyang et al. 1998, Danan et al. 2008, Teramoto et al. 2013).
Where:
  OSulf-Y97,118-PODXL2: with O4'-sulfo-L-tyrosine at 97, O4'-sulfo-L-tyrosine at 118
  TPST1,2 = any of TPST1, TPST2
Evidence (PubMed): 12889478, 18606703, 18672380, 9501187, 23481380
Follows, from another pathway: SLC35B2,3 exchange cytosolic PAPS with Golgi PAP
Leads to: step 12

Step 12. IMPAD1 hydrolyses PAP to AMP
Equation: H2O + PAP => Pi + AMP
Compartment: Golgi lumen
Catalyst: IMPAD1:Mg2+, 3'(2'),5'-bisphosphate nucleotidase activity (EC 3.1.3.7)
Inhibitors (-): Li+
Sulfur is an essential element in all lifeforms used in the synthesis of sulfur-containing amino acids, maintenance of cellular redox states and detoxifying toxic compounds. 3'-phosphoadenosine 5'-phosphosulfate (PAPS) is the active form of sulfur used in these reactions, which consume PAPS, producing 3'-phosphoadenosine 5'-phosphate (PAP). PAP is degraded to 5′-AMP (AMP) by 3′-nucleotidase family. Mammals encode two 3′-nucleotidases, the Golgi-resident inositol monophosphatase 3 (IMPAD3 aka PAP phosphatase, gPAPP) and the cytosolic bisphosphate 3′-nucleotidase 1 (BPNT1, described in its own reaction). Both require Mg2+ as cofactor and both are inhibited by lithium (Hudson et al. 2013).
Where:
  IMPAD1:Mg2+ = complex of IMPAD1 (BPNT2), Mg2+
  Li+ = lithium(1+)
Evidence (PubMed): 23479625

Step 13. 3,3'-diiodothyronine + PAPS => 3,3'-diiodothyronine 4-sulfate + PAP
Equation: 3,3'-diiodothyronine + PAPS => 3,3'-diiodothyronine 4-sulfate + PAP
Compartment: cytosol
Catalyst: SULT dimers (T2), aryl sulfotransferase activity (EC 2.8.2.1)
Six SULT enzymes, SULT1A1 (Li et al. 2001), 1A3 (Kester, Kaptein et al. 1999), 1B1 (Wang et al. 1998), 1C1 (Li et al. 2000), 1E1 (Li and Anderson 1999; Kester, van Dijk et al. 1999), and 2A1 (Li and Anderson 1999), can catalyze the sulfonation of 3,3'-diiodothyronine (T2) in vitro or in tissue culture model systems. These six enzymes also catalyze the sulfonation of 3,5,3'-triiodothyronine (T3).
Where:
  3,3'-diiodothyronine 4-sulfate = 3,3'-diiodo-L-thyronine sulfate
  SULT dimers (T2) = any of SULT1A1 dimer, SULT1A3 dimer, SULT1B1 dimer, SULT1C1 dimer, SULT1E1 dimer, SULT2A1 dimer, SULT6B1 dimer
Evidence (PubMed): 9463486, 11077054, 10199779, 11739018, 10512730
Follows, from another pathway: adenylyl sulfate (APS) + ATP => PAPS + ADP
Leads to: step 20

Step 14. dehydroepiandrosterone (DHEA) + PAPS => DHEA sulfate + PAP
Equation: PAPS + DHEA => DHEA-SO4 + PAP
Compartment: cytosol
Catalyst: SULTs active on DHEA, steroid sulfotransferase activity (EC 2.8.2.15)
Sulfonation of dehydroepiandrosterone (DHEA) is catalyzed by SULT1E1 (Aksoy et al. 1994), SULT2A1 (Radominska et al. 1990) and the a and b isoforms of SULT2B1 (Meloche and Falany 2001).
Where:
  DHEA = dehydroepiandrosterone
  DHEA-SO4 = dehydroepiandrosterone sulfate(1-)
  SULTs active on DHEA = any of SULT1E1 dimer, SULT2A1 dimer, SULT2B1-2 dimer, SULT2B1-1 dimer
Evidence (PubMed): 8185618, 11457664, 2268288
Follows, from another pathway: adenylyl sulfate (APS) + ATP => PAPS + ADP
Leads to: step 20

Step 15. N-hydroxy-2-acetylaminofluorene + PAPS => 2-acetylaminofluorene-N-sulfate + PAP
Equation: N-hydroxy-2-acetamidofluorene + PAPS => AAF-N-S + PAP
Compartment: cytosol
Catalyst: SULTs active on NH2AAF, sulfotransferase activity (EC 2.8.2)
Sulfonation of the xenobiotic N-hydroxy-2-acetylaminofluorene converts it to a potent carcinogen. SULT1A2 (Glatt 2000) and SULT1C1 and 1C2 (Sakakibara et al. 1998) catalyze this reaction.
Where:
  AAF-N-S = 2-acetamidofluorene N-sulfate
  SULTs active on NH2AAF = any of SULT1A2 homodimer, SULT1C1 dimer, SULT1C4 dimer
Evidence (PubMed): 11154739, 9852044
Follows, from another pathway: adenylyl sulfate (APS) + ATP => PAPS + ADP
Leads to: step 20

Step 16. SULTs transfer (SO4)2- group to 27HCHOL
Equation: 27HCHOL [endoplasmic reticulum membrane] + PAPS [cytosol] => 27HCHOL3S [cytosol] + PAP [cytosol]
Catalyst: SULTs active on 27HCHOL [cytosol], alcohol sulfotransferase activity (EC 2.8.2.2)
The sulfonation of 27-hydroxycholesterol (27HCHOL) is catalyzed by both the a and b isoforms of SULT2B1 (Javitt et al. 2001).
Where:
  27HCHOL = 26-hydroxycholesterol
  27HCHOL3S = 26-hydroxycholesterol 3-sulfate
  SULTs active on 27HCHOL = any of SULT2B1-2 dimer, SULT2B1-1 dimer
Evidence (PubMed): 11416019
Follows, from another pathway: adenylyl sulfate (APS) + ATP => PAPS + ADP
Leads to: step 20

Step 17. SULT1A1 dimer sulfonates NHABP
Equation: PAPS + NHABP => NHABP-SO4 + PAP
Compartment: cytosol
Catalyst: SULT1A1 dimer, aryl sulfotransferase activity (EC 2.8.2.1)
N-hydroxy-4-aminobiphenyl (NHABP) is a genotoxic metabolite of an industrial carcinogen no longer used in the rubber industry. It can be sulfonated in the liver by cytosolic sulfotransferase 1A1 (SULT1A1) (Yamazoe et al. 1999, Weinshilboum et al. 1997, Strott 2002).
Where:
  NHABP = N-hydroxy-4-aminobiphenyl
  NHABP-SO4 = N-hydroxy-4-aminobiphenyl O-sulfate
Evidence (PubMed): 12372849, 10503886, 9034160
Follows, from another pathway: adenylyl sulfate (APS) + ATP => PAPS + ADP
Leads to: step 20

Step 18. lithocholate + PAPS => lithocholate sulfate + PAP
Equation: LCA + PAPS => lithocholate sulfate + PAP
Compartment: cytosol
Catalyst: SULT2A1 dimer, sulfotransferase activity (EC 2.8.2)
Sulfonation of lithocholate is catalyzed by SULT2A1 (Radominska et al. 1990).
Where:
  LCA = lithocholate
Evidence (PubMed): 2268288
Follows, from another pathway: adenylyl sulfate (APS) + ATP => PAPS + ADP
Leads to: step 20

Step 19. SULT1A3,4 dimers sulfate DA to DAOS
Equation: DA + PAPS => DAOS + PAP
Compartment: cytosol
Catalyst: SULT1A3,4 dimers, aryl sulfotransferase activity (EC 2.8.2.1)
The catecholamine neurotransmitter dopamine (DA) is predominantly (>95%) conjugated with sulfate (dopamine 3-O-sulfate, DAOS) in human blood circulation. Human SULT1A3 and SULT1A4 are the major sulfotransferases that sulfonate DA (as well as other catecholamines and phenols) (Reiter et al. 1983, Johnson et al. 1980, Thomae et al. 2003, Hildebrandt et al. 2004).
Where:
  DA = dopaminium(1+)
  DAOS = dopamine 3-O-sulfate
  SULT1A3,4 dimers = any of SULT1A3 dimer, SULT1A4 dimer
  SULT1A4 dimer = complex of 2 SULT1A4
Evidence (PubMed): 14622112, 15358107, 6139755, 6770210
Follows, from another pathway: adenylyl sulfate (APS) + ATP => PAPS + ADP
Leads to: step 20

Step 20. Adenosine 3',5'-bisphosphate (PAP) + H2O => AMP + orthophosphate
Equation: H2O + PAP => AMP + Pi
Compartment: cytosol
Catalyst: BPNT1, 3'(2'),5'-bisphosphate nucleotidase activity (EC 3.1.3.7)
PAP is generated as a byproduct of sulfonation reactions in vivo; its hydrolysis to AMP and orthophosphate returns its constituents to the pool of molecules available for cytosolic nucleotide metabolism. Bisphosphate 3'-nucleotidase 1catalyzes this reaction efficiently in vitro; whether other nucleotidases also play a role in PAP breakdown in vivo is unknown.
Evidence (PubMed): 10224133

Members (18): ABHD14B, BPNT1, BPNT2, PODXL2, SULT1A1, SULT1A2, SULT1A3, SULT1A4, SULT1B1, SULT1C2, SULT1C4, SULT1E1, SULT2A1, SULT2B1, SULT4A1, SULT6B1, TPST1, TPST2

These steps make up the pathway: Cytosolic sulfonation of small molecules
Reactome R-HSA-156584; GO: 3'-phosphoadenosine 5'-phosphosulfate metabolic process (GO:0050427)

Parent pathway: Phase II - Conjugation of compounds

Two groups of sulfotransferease (SULT) enzymes catalyze the transfer of a sulfate group from 3-phosphoadenosine 5-phosphosulfate (PAPS) to a hydroxyl group on an acceptor molecule, yielding a sulfonated acceptor and 3-phosphoadenosine 5-phosphate (PAP). One is localized to the Golgi apparatus and mediates the sulfonation of proteoglycans. The second, annotated here, is cytosolic and mediates the sulfonation of a diverse array of small molecules, increasing their solubilities in water and modifying their physiological functions. There are probably thirteen or more human cytosolic SULT enzymes; eleven of these have been purified and characterized enzymatically, and are annotated here (Blanchard et al. 2004; Gamage et al. 2005). These enzymes appear to be active as dimers. Their substrate specificities are typically broad, and not related in an obvious way to their structures; indeed, apparently orthologous human and rodent SULT enzymes can have different substrate specificities (Glatt 2000), and none has been exhaustively characterized. The substrates listed in the table and annotated here are a sample of the known ones, chosen to indicate the range of activity of these enzymes and to capture some of their known physiologically important targets. Absence of a small molecule - enzyme pair from the table, however, may only mean that it has not yet been studied.
Evidence (PubMed): 15167709, 12372849, 11154739, 10503886, 16322073, 9034160